glutamate and glutamine metabolism (BRENDA pathway; reactions matched in BKMS-react)

- methylaspartate mutase (EC 5.4.99.1): L-threo-3-methylaspartate = L-glutamate
   note: natural substrates
   ids: KEGG R00262; MetaCyc METHYLASPARTATE-MUTASE-RXN; SABIO-RK 767; BRENDA BR33
- methylaspartate ammonia-lyase (EC 4.3.1.2): L-threo-3-methylaspartate = mesaconate + NH3
   note: natural substrates
   ids: KEGG R03696; MetaCyc METHYLASPARTATE-AMMONIA-LYASE-RXN; BRENDA BR487
- isocitrate lyase (EC 4.1.3.1) [Saccharomyces cerevisiae S288C ICL1; Escherichia coli K-12 aceA; Arabidopsis thaliana ICL]; citramalate lyase (EC 4.1.3.22): (2S)-2-hydroxy-2-methylbutanedioate = acetate + pyruvate
   note: multi-step reaction (see R03153+R00237); natural substrates, multi-step reaction
   ids: KEGG R00325; MetaCyc CITRAMALATE-LYASE-RXN; BRENDA BR3370
- glutamate synthase (ferredoxin) (EC 1.4.7.1) [Arabidopsis thaliana GLU1, GLU2]: 2 L-glutamate + oxidized ferredoxin = L-glutamine + 2-oxoglutarate + reduced ferredoxin + 2 H+
   note: two-step reaction (see R00256+R10086); natural substrates, generic, protein
   ids: KEGG R00021; MetaCyc GLUTAMATE-SYNTHASE-FERREDOXIN-RXN; BRENDA BR36886
- fumarate hydratase (EC 4.2.1.2) [Homo sapiens FH; Mus musculus Fh; Saccharomyces cerevisiae S288C FUM1; Escherichia coli K-12 fumA, fumB, fumC, fumD, fumE; Arabidopsis thaliana FUM1, FUM2; Bacillus subtilis subsp. subtilis str. 168 fumC]; (S)-2-methylmalate dehydratase (EC 4.2.1.34): (S)-2-Methylmalate = 2-methylfumarate + H2O
   note: natural substrates
   ids: KEGG R03693; MetaCyc S-2-METHYLMALATE-DEHYDRATASE-RXN; BRENDA BR414
- asparaginyl-tRNA synthase (glutamine-hydrolysing) (EC 6.3.5.6) [Bacillus subtilis subsp. subtilis str. 168 gatB]; glutaminyl-tRNA synthase (glutamine-hydrolysing) (EC 6.3.5.7) [Homo sapiens GATB; Mus musculus Gatb; Saccharomyces cerevisiae S288C PET112; Arabidopsis thaliana GATB; Bacillus subtilis subsp. subtilis str. 168 gatB]: ATP + L-glutamyl-tRNAGln + L-glutamine = ADP + phosphate + L-glutaminyl-tRNAGln + L-glutamate
   note: natural substrates
   ids: KEGG R03905; MetaCyc 6.3.5.7-RXN; SABIO-RK 3650; BRENDA BR44353
- aspartate transaminase (EC 2.6.1.1) [Homo sapiens GOT1L1, GOT1, GOT2; Mus musculus Got1l1, Got1, Got2; Saccharomyces cerevisiae S288C AAT2, AAT1; Escherichia coli K-12 aspC; Arabidopsis thaliana ASP1, ASP2, ASP3, ASP4, ASP5, PAT; Bacillus subtilis subsp. subtilis str. 168 aspB, yhdR]; 4-aminobutyrate-2-oxoglutarate transaminase (EC 2.6.1.19) [Homo sapiens ABAT; Mus musculus Abat; Saccharomyces cerevisiae S288C UGA1; Escherichia coli K-12 gabT, puuE; Bacillus subtilis subsp. subtilis str. 168 gabT]; alanine transaminase (EC 2.6.1.2) [Homo sapiens GPT, GPT2; Mus musculus Gpt, Gpt2; Saccharomyces cerevisiae S288C ALT1; Escherichia coli K-12 alaA, alaC; Arabidopsis thaliana ALAAT1, ALAAT2, GGAT1, GGAT2]; 2-aminoadipate transaminase (EC 2.6.1.39) [Homo sapiens AADAT; Mus musculus Aadat; Saccharomyces cerevisiae S288C ARO8]; branched-chain-amino-acid transaminase (EC 2.6.1.42) [Homo sapiens BCAT1, BCAT2; Mus musculus Bcat1, Bcat2; Saccharomyces cerevisiae S288C BAT1, BAT2; Escherichia coli K-12 ilvE; Arabidopsis thaliana BCAT1, BCAT2, BCAT3, BCAT5, BCAT6; Bacillus subtilis subsp. subtilis str. 168 ilvE, ilvK]; tyrosine transaminase (EC 2.6.1.5) [Homo sapiens TAT; Mus musculus Tat; Arabidopsis thaliana ISS1, TAT]; aromatic-amino-acid transaminase (EC 2.6.1.57) [Saccharomyces cerevisiae S288C ARO8, ARO9; Escherichia coli K-12 tyrB]; cysteine-conjugate transaminase (EC 2.6.1.75); aspartate-prephenate aminotransferase (EC 2.6.1.78) [Arabidopsis thaliana PAT]; glutamate-prephenate aminotransferase (EC 2.6.1.79) [Arabidopsis thaliana PAT]: L-aspartate + 2-oxoglutarate = oxaloacetate + L-glutamate
   note: natural substrates
   ids: KEGG R00355; MetaCyc ASPAMINOTRANS-RXN,RXN-13697; SABIO-RK 825; BRENDA BR47671,BS377429
- aspartate ammonia-lyase (EC 4.3.1.1) [Escherichia coli K-12 aspA; Bacillus subtilis subsp. subtilis str. 168 ansB]; methylaspartate ammonia-lyase (EC 4.3.1.2): L-aspartate = fumarate + NH3
   note: natural substrates
   ids: KEGG R00490; MetaCyc ASPARTASE-RXN; SABIO-RK 922; BRENDA BR481
- glutaconyl-CoA decarboxylase (EC 7.2.4.5): (2E)-4-carboxybut-2-enoyl-CoA + Na+[side 1] = (2E)-but-2-enoyl-CoA + CO2 + Na+[side 2]
   note: natural substrates
   ids: MetaCyc RXN-19739; BRENDA BR48314
-  (EC 1.1.1); glucuronate reductase (EC 1.1.1.19) [Homo sapiens AKR1A1; Mus musculus Akr1a1]; alcohol dehydrogenase (NADP+) (EC 1.1.1.2) [Homo sapiens AKR1A1, AKR7A3; Mus musculus Akr1a1; Saccharomyces cerevisiae S288C ADH6, ADH7, YPR1; Escherichia coli K-12 ahr, dkgA, dkgB, gpr, yahK, yeaE, yqhD]; glyoxylate reductase (EC 1.1.1.26) [Saccharomyces cerevisiae S288C GOR1]; 4-hydroxybutyrate dehydrogenase (EC 1.1.1.61) [Escherichia coli K-12 yihU]; glyoxylate reductase (NADP+) (EC 1.1.1.79) [Homo sapiens GRHPR; Mus musculus Grhpr; Saccharomyces cerevisiae S288C GOR1; Escherichia coli K-12 ghrA, ghrB; Arabidopsis thaliana GLYR1, GLYR2, HPR2, HPR3]; succinate semialdehyde reductase (NADPH) (EC 1.1.1.B47);  (EC 1.1.1.co): 4-hydroxybutanoate + NADP+ = succinate semialdehyde + NADPH + H+
   note: natural substrates
   ids: KEGG R09281; MetaCyc RXN-11002; SABIO-RK 10705; BRENDA BR51069
-  (EC 4.2.1); (R)-2-hydroxyglutaryl-CoA dehydratase (EC 4.2.1.167): (R)-2-hydroxyglutaryl-CoA = (E)-glutaconyl-CoA + H2O
   note: natural substrates
   ids: KEGG R03937; MetaCyc RXN-1083; BRENDA BR51549
- 2-oxoglutarate reductase (EC 1.1.1.399) [Homo sapiens PHGDH; Saccharomyces cerevisiae S288C SER33, SER3; Escherichia coli K-12 serA; Bacillus subtilis subsp. subtilis str. 168 serA]; phosphoglycerate dehydrogenase (EC 1.1.1.95) [Homo sapiens PHGDH; Mus musculus Phgdh; Saccharomyces cerevisiae S288C SER33, SER3; Escherichia coli K-12 serA; Arabidopsis thaliana PGDH1, PGDH2, PGDH3; Bacillus subtilis subsp. subtilis str. 168 serA]; L-2-hydroxyglutarate dehydrogenase (EC 1.1.99.2) [Homo sapiens L2HGDH; Mus musculus L2hgdh; Arabidopsis thaliana L2HGDH]: (R)-2-hydroxyglutarate + NAD+ = 2-oxoglutarate + NADH + H+
   note: natural substrates
   ids: MetaCyc KETOGLUTREDUCT-RXN; SABIO-RK 15201; BRENDA BR51640
- glutaconate CoA-transferase (EC 2.8.3.12): acetyl-CoA + (R)-2-hydroxyglutarate = acetate + (R)-2-hydroxyglutaryl-1-CoA
   note: natural substrates
   ids: MetaCyc RXN-1082; BRENDA BS360577
- acyl-CoA dehydrogenase (NADP+) (EC 1.3.1.8); short-chain acyl-CoA dehydrogenase (EC 1.3.8.1) [Homo sapiens ACADS, ACADSB, IVD; Mus musculus Acads, Acadsb, Ivd]: crotonyl-CoA + reduced acceptor = butyryl-CoA + oxidized acceptor
   note: natural substrates, generic
   ids: BRENDA BS370908
- glutamate-tRNA ligase (EC 6.1.1.17) [Homo sapiens EARS2, EPRS1; Mus musculus Ears2, Eprs1; Saccharomyces cerevisiae S288C GUS1, MSE1; Escherichia coli K-12 gltX; Arabidopsis thaliana At5g26710, OVA3; Bacillus subtilis subsp. subtilis str. 168 gltX]; glutamine-tRNA ligase (EC 6.1.1.18) [Homo sapiens QARS1; Mus musculus Qars1; Saccharomyces cerevisiae S288C GLN4; Escherichia coli K-12 glnS; Arabidopsis thaliana OVA9]; glutamate-tRNAGln ligase (EC 6.1.1.24) [Homo sapiens EARS2; Mus musculus Ears2]; lysine-tRNA ligase (EC 6.1.1.6) [Homo sapiens KARS1; Mus musculus Kars1; Saccharomyces cerevisiae S288C KRS1, MSK1; Escherichia coli K-12 lysS, lysU; Arabidopsis thaliana At3g11710, OVA5; Bacillus subtilis subsp. subtilis str. 168 lysS]; glutamyl-Q-tRNA(Asp) ligase (EC 6.1.1.B3): ATP + L-glutamate + tRNAGlx = AMP + diphosphate + glutamyl-tRNAGlx
   note: natural substrates, nucleotide
   ids: BRENDA BR44350
- amino-acid racemase (EC 5.1.1.10) [Escherichia coli K-12 ygeA; Bacillus subtilis subsp. subtilis str. 168 racX]; glutamate racemase (EC 5.1.1.3) [Homo sapiens SDSL; Mus musculus Sdsl; Escherichia coli K-12 murI; Bacillus subtilis subsp. subtilis str. 168 racE, yrpC]; arginine racemase (EC 5.1.1.9): L-glutamate = D-glutamate
   note: natural substrates
   ids: KEGG R00260; MetaCyc GLUTRACE-RXN; SABIO-RK 765; BRENDA BR171
- glutamate decarboxylase (EC 4.1.1.15) [Homo sapiens GAD1, GAD2; Mus musculus Gad1, Gad2; Saccharomyces cerevisiae S288C GAD1; Escherichia coli K-12 gadA, gadB; Arabidopsis thaliana GAD1, GAD2, GAD3, GAD4, GAD5]; tyrosine decarboxylase (EC 4.1.1.25) [Arabidopsis thaliana TYRDC]; sulfinoalanine decarboxylase (EC 4.1.1.29) [Homo sapiens CSAD, GADL1; Mus musculus Csad, Gadl1]: L-glutamate = 4-aminobutanoate + CO2
   note: natural substrates
   ids: KEGG R00261; MetaCyc GLUTDECARBOX-RXN; SABIO-RK 766; BRENDA BR275
- glutamate synthase (NADPH) (EC 1.4.1.13) [Escherichia coli K-12 gltB, gltD; Bacillus subtilis subsp. subtilis str. 168 gltA, gltB]; glutamate synthase (NAD(P)H) (EC 1.4.1.B5): 2 L-glutamate + NADP+ = L-glutamine + 2-oxoglutarate + NADPH + H+
   note: two-step reaction (see R00256+R00248); natural substrates
   ids: KEGG R00114; MetaCyc GLUTAMATESYN-RXN; SABIO-RK 694; BRENDA BR36861
- glutamate synthase (NADPH) (EC 1.4.1.13) [Escherichia coli K-12 gltB, gltD; Bacillus subtilis subsp. subtilis str. 168 gltA, gltB]; glutamate synthase (NADH) (EC 1.4.1.14) [Saccharomyces cerevisiae S288C GLT1; Arabidopsis thaliana GLT1]: 2 L-glutamate + NAD+ = L-glutamine + 2-oxoglutarate + NADH + H+
   note: natural substrates
   ids: KEGG R00093; MetaCyc GLUTAMATE-SYNTHASE-NADH-RXN; SABIO-RK 675; BRENDA BR36862
- alanine dehydrogenase (EC 1.4.1.1) [Bacillus subtilis subsp. subtilis str. 168 ald]; glutamate synthase (NADH) (EC 1.4.1.14) [Saccharomyces cerevisiae S288C GLT1; Arabidopsis thaliana GLT1]; glutamate dehydrogenase (EC 1.4.1.2) [Saccharomyces cerevisiae S288C GDH2; Bacillus subtilis subsp. subtilis str. 168 rocG, gudB]; aspartate dehydrogenase (EC 1.4.1.21); secondary-alkyl amine dehydrogenase [NAD(P)+] (EC 1.4.1.28); glutamate dehydrogenase [NAD(P)+] (EC 1.4.1.3) [Homo sapiens GLUD1, GLUD2; Mus musculus Glud1; Arabidopsis thaliana GDH1, GDH2, GSH3]; glutamate dehydrogenase (NADP+) (EC 1.4.1.4) [Saccharomyces cerevisiae S288C GDH1, GDH3; Escherichia coli K-12 gdhA]; L-amino-acid dehydrogenase (EC 1.4.1.5): L-glutamate + H2O + NAD+ = 2-oxoglutarate + NH3 + NADH + H+
   note: NADPH (ec 1.4.1.3 and 1.4.1.4, see R00248); natural substrates
   ids: KEGG R00243; MetaCyc GLUTAMATE-DEHYDROGENASE-NADP+-RXN_WOP,GLUTAMATE-DEHYDROGENASE-RXN; SABIO-RK 755; BRENDA BR36868
- glutamate synthase (NADPH) (EC 1.4.1.13) [Escherichia coli K-12 gltB, gltD; Bacillus subtilis subsp. subtilis str. 168 gltA, gltB]; glutamate dehydrogenase (EC 1.4.1.2) [Saccharomyces cerevisiae S288C GDH2; Bacillus subtilis subsp. subtilis str. 168 rocG, gudB]; aspartate dehydrogenase (EC 1.4.1.21); glutamate dehydrogenase [NAD(P)+] (EC 1.4.1.3) [Homo sapiens GLUD1, GLUD2; Mus musculus Glud1; Arabidopsis thaliana GDH1, GDH2, GSH3]; glutamate dehydrogenase (NADP+) (EC 1.4.1.4) [Saccharomyces cerevisiae S288C GDH1, GDH3; Escherichia coli K-12 gdhA]; no enzyme assigned: L-glutamate + H2O + NADP+ = 2-oxoglutarate + NH3 + NADPH + H+
   note: NADH (ec 1.4.1.3, see R00243); natural substrates
   ids: KEGG R00248; MetaCyc GLUTAMATE-DEHYDROGENASE-NADP+-RXN,GLUTDEHYD-RXN,RXN-20084; SABIO-RK 757; BRENDA BR36869,BS397591_WOP
- glutamine synthetase (EC 6.3.1.2) [Homo sapiens GLUL; Mus musculus Glul; Saccharomyces cerevisiae S288C GLN1; Escherichia coli K-12 glnA; Arabidopsis thaliana GLN1-1, GLN1-2, GLN1-3, GLN1-4, GLN1-5, GLN2; Bacillus subtilis subsp. subtilis str. 168 glnA]: ATP + L-glutamate + NH3 = ADP + phosphate + L-glutamine
   note: natural substrates
   ids: KEGG R00253; MetaCyc GLUTAMINESYN-RXN; SABIO-RK 760; BRENDA BR6443
- propionate CoA-transferase (EC 2.8.3.1); 5-hydroxypentanoate CoA-transferase (EC 2.8.3.14); acetate CoA-transferase (EC 2.8.3.8) [Escherichia coli K-12 atoA, atoD, ydiF]; butyrate-acetoacetate CoA-transferase (EC 2.8.3.9): butyryl-CoA + acetate = acetyl-CoA + butanoate
   note: natural substrates
   ids: KEGG R01179; MetaCyc R11-RXN; BRENDA BS358809
- glutamine-pyruvate transaminase (EC 2.6.1.15); serine-pyruvate transaminase (EC 2.6.1.51) [Homo sapiens AGXT; Mus musculus Agxt; Arabidopsis thaliana AGT1]: L-glutamine + pyruvate = 2-oxoglutaramate + L-alanine
   note: natural substrates
   ids: KEGG R00576; MetaCyc GLUTAMINE--PYRUVATE-AMINOTRANSFERASE-RXN; SABIO-RK 977; BRENDA BR47673
- 6-aminohexanoate aminotransferase (EC 2.6.1.116); beta-alanine-pyruvate transaminase (EC 2.6.1.18) [Homo sapiens AGXT2; Mus musculus Agxt2]; 4-aminobutyrate-2-oxoglutarate transaminase (EC 2.6.1.19) [Homo sapiens ABAT; Mus musculus Abat; Saccharomyces cerevisiae S288C UGA1; Escherichia coli K-12 gabT, puuE; Bacillus subtilis subsp. subtilis str. 168 gabT]; (R)-3-amino-2-methylpropionate-pyruvate transaminase (EC 2.6.1.40) [Homo sapiens AGXT2; Mus musculus Agxt2]; 4-aminobutyrate-pyruvate transaminase (EC 2.6.1.96) [Arabidopsis thaliana POP2]: 4-aminobutanoate + pyruvate = succinate semialdehyde + L-alanine
   note: natural substrates
   ids: MetaCyc RXN-6902; BRENDA BR50304
- tryptophanyl aminopeptidase (EC 3.4.11.17); asparaginase (EC 3.5.1.1) [Homo sapiens ASRGL1, ASPG; Mus musculus Asrgl1, Aspg; Saccharomyces cerevisiae S288C ASP3-1, ASP3-2, ASP3-3, ASP3-4, ASP1; Escherichia coli K-12 ansA, ansB; Bacillus subtilis subsp. subtilis str. 168 ansA, ansZ]; glutaminase (EC 3.5.1.2) [Homo sapiens ASNS, QRSL1, GLS, GLS2, CAD; Mus musculus Asns, Qrsl1, Gls, Gls2, Cad; Saccharomyces cerevisiae S288C HER2, HIS7, URA2, SNO1, SNO2, SNO3; Escherichia coli K-12 glsA1, glsA2, hisH; Arabidopsis thaliana GATA, HISN4, PDX2; Bacillus subtilis subsp. subtilis str. 168 gatA, glsA1, glsA2, hisH, pdxT, purQ]; glutamin-(asparagin-)ase (EC 3.5.1.38); peptidyl-glutaminase (EC 3.5.1.43); protein-glutamine glutaminase (EC 3.5.1.44) [Homo sapiens TGM2; Mus musculus Tgm2; Escherichia coli K-12 cheB; Bacillus subtilis subsp. subtilis str. 168 cheB, cheD]; imidazole glycerol phosphate synthase (EC 4.3.1.B2); imidazole glycerol-phosphate synthase (EC 4.3.2.10) [Saccharomyces cerevisiae S288C HIS7; Escherichia coli K-12 hisH, hisF; Arabidopsis thaliana HISN4; Bacillus subtilis subsp. subtilis str. 168 hisH, hisF]; pyridoxal 5'-phosphate synthase (glutamine hydrolysing) (EC 4.3.3.6) [Saccharomyces cerevisiae S288C SNO1, SNO2, SNO3, SNZ1, SNZ2, SNZ3; Arabidopsis thaliana PDX11, PDX13, PDX2; Bacillus subtilis subsp. subtilis str. 168 pdxS, pdxT]; CTP synthase (glutamine hydrolysing) (EC 6.3.4.2) [Homo sapiens CTPS1, CTPS2; Mus musculus Ctps1, Ctps2; Saccharomyces cerevisiae S288C URA7, URA8; Escherichia coli K-12 pyrG; Bacillus subtilis subsp. subtilis str. 168 pyrG]; lipid II isoglutaminyl synthase (glutamine-hydrolysing) (EC 6.3.5.13); GMP synthase (glutamine-hydrolysing) (EC 6.3.5.2) [Homo sapiens GMPS; Mus musculus Gmps; Saccharomyces cerevisiae S288C GUA1; Escherichia coli K-12 guaA; Bacillus subtilis subsp. subtilis str. 168 guaA]; asparagine synthase (glutamine-hydrolysing) (EC 6.3.5.4) [Homo sapiens ASNS; Mus musculus Asns; Saccharomyces cerevisiae S288C ASN1, ASN2; Escherichia coli K-12 asnB; Arabidopsis thaliana ASN1, ASN2, ASN3; Bacillus subtilis subsp. subtilis str. 168 asnB, asnH, asnO]; carbamoyl-phosphate synthase (glutamine-hydrolysing) (EC 6.3.5.5) [Homo sapiens CAD; Mus musculus Cad; Saccharomyces cerevisiae S288C CPA1, CPA2, URA2; Escherichia coli K-12 carA, carB; Arabidopsis thaliana CARA, CARB; Bacillus subtilis subsp. subtilis str. 168 pyrAA, pyrAB, carA, carB]; asparaginyl-tRNA synthase (glutamine-hydrolysing) (EC 6.3.5.6) [Bacillus subtilis subsp. subtilis str. 168 gatB]; glutaminyl-tRNA synthase (glutamine-hydrolysing) (EC 6.3.5.7) [Homo sapiens GATB; Mus musculus Gatb; Saccharomyces cerevisiae S288C PET112; Arabidopsis thaliana GATB; Bacillus subtilis subsp. subtilis str. 168 gatB]; gamma-glutamyltransferase (EC 2.3.2.2) [Homo sapiens GGT1, GGT3P, GGT5, GGT6, GGT7; Mus musculus Ggt1, Ggt5, Ggt6, Ggt7; Saccharomyces cerevisiae S288C ECM38; Escherichia coli K-12 ggt; Arabidopsis thaliana GGT1, GGT2, GGT3; Bacillus subtilis subsp. subtilis str. 168 ggt, ywrD];  (EC 2.4.2); amidophosphoribosyltransferase (EC 2.4.2.14) [Homo sapiens PPAT; Mus musculus Ppat; Saccharomyces cerevisiae S288C ADE4; Escherichia coli K-12 purF; Arabidopsis thaliana ASE1, ASE2, ASE3; Bacillus subtilis subsp. subtilis str. 168 purF]; 4-amino-4-deoxychorismate synthase (2-amino-4-deoxychorismate-forming) (EC 2.6.1.123); aminodeoxychorismate synthase (EC 2.6.1.85) [Saccharomyces cerevisiae S288C ABZ1; Escherichia coli K-12 pabA, pabB; Arabidopsis thaliana ADCS; Bacillus subtilis subsp. subtilis str. 168 pabA, pabB]; glutamate synthase (NADPH) (EC 1.4.1.13) [Escherichia coli K-12 gltB, gltD; Bacillus subtilis subsp. subtilis str. 168 gltA, gltB]; glutamate synthase (NADH) (EC 1.4.1.14) [Saccharomyces cerevisiae S288C GLT1; Arabidopsis thaliana GLT1]; glutamate synthase (ferredoxin) (EC 1.4.7.1) [Arabidopsis thaliana GLU1, GLU2]; no enzyme assigned: L-glutamine + H2O = L-glutamate + NH3
   note: ec 2.6.1.85 (see R01716, R00256+R05552)   ec 6.3.4.2 (see R00573, R00256+R00571)   ec 6.3.5.4 (see R00578, R00256+R00483)   ec 6.3.5.5 (see R00575, R00256+R10948+R10949+R01395)   ec 2.6.1.123 (see R12939, R00256+R12937+R12938); Glutaminase hydrolyzes |FRAME: GLN|, releasing |FRAME: AMMONIA|. When the glutaminase is a free-standing enzyme, the released ammonia quickly binds a proton to become |FRAME:AMMONIUM|, which is more stable at neutral pH.  However, many enzymes are multifunctional, containing both a glutaminase domain and an additional domain that utilizes ammonia. The two active sites in such enzymes are connected by channel through which the ammonia molecules are transferred directly to the next active site. These channels are specific for |FRAME: AMMONIA| and do not transfer |FRAME: AMMONIUM| ions |CITS: [Mullins99][15849257][17559838][18220365][19921932]|.  This is different from stand-alone glutaminases, which can produce ammonium, the more stable form under neutral pH.; natural substrates
   ids: KEGG R00256; MetaCyc GLUTAMIN-RXN,RXN-22710; SABIO-RK 762; BRENDA BR22683
- acetylornithine transaminase (EC 2.6.1.11) [Saccharomyces cerevisiae S288C ARG8; Escherichia coli K-12 argD; Arabidopsis thaliana WIN1; Bacillus subtilis subsp. subtilis str. 168 argD]; beta-alanine—2-oxoglutarate transaminase (EC 2.6.1.120); 4-aminobutyrate-2-oxoglutarate transaminase (EC 2.6.1.19) [Homo sapiens ABAT; Mus musculus Abat; Saccharomyces cerevisiae S288C UGA1; Escherichia coli K-12 gabT, puuE; Bacillus subtilis subsp. subtilis str. 168 gabT]; alanine transaminase (EC 2.6.1.2) [Homo sapiens GPT, GPT2; Mus musculus Gpt, Gpt2; Saccharomyces cerevisiae S288C ALT1; Escherichia coli K-12 alaA, alaC; Arabidopsis thaliana ALAAT1, ALAAT2, GGAT1, GGAT2]; (S)-3-amino-2-methylpropionate transaminase (EC 2.6.1.22) [Homo sapiens ABAT; Mus musculus Abat; Bacillus subtilis subsp. subtilis str. 168 gabT]; diamine transaminase (EC 2.6.1.29) [Escherichia coli K-12 patA]; 5-aminovalerate transaminase (EC 2.6.1.48) [Escherichia coli K-12 gabT]: 4-aminobutanoate + 2-oxoglutarate = succinate semialdehyde + L-glutamate
   note: natural substrates
   ids: KEGG R01648; MetaCyc GABATRANSAM-RXN; SABIO-RK 1785; BRENDA BR47437
- succinate-semialdehyde dehydrogenase [NAD(P)+] (EC 1.2.1.16) [Saccharomyces cerevisiae S288C UGA2; Escherichia coli K-12 sad]; succinate-semialdehyde dehydrogenase (NAD+) (EC 1.2.1.24) [Homo sapiens ALDH2, ALDH5A1; Mus musculus Aldh2, Aldh5a1; Escherichia coli K-12 puuC; Arabidopsis thaliana ALDH5F1]; 2,5-dioxovalerate dehydrogenase (EC 1.2.1.26) [Bacillus subtilis subsp. subtilis str. 168 gucD]; succinate-semialdehyde dehydrogenase (NADP+) (EC 1.2.1.79) [Escherichia coli K-12 gabD; Bacillus subtilis subsp. subtilis str. 168 gabD]; aldose reductase (EC 1.1.1.21) [Homo sapiens AKR1B1; Mus musculus Akr1b7, Akr1b8, Akr1b1; Saccharomyces cerevisiae S288C GRE3]: succinate semialdehyde + NADP+ + H2O = succinate + NADPH + H+
   note: NADH (see R00713); natural substrates
   ids: KEGG R00714; MetaCyc RXN0-5293,SUCCSEMIALDDEHYDROG-RXN; SABIO-RK 1086; BRENDA BR29388
- succinate-semialdehyde dehydrogenase [NAD(P)+] (EC 1.2.1.16) [Saccharomyces cerevisiae S288C UGA2; Escherichia coli K-12 sad]; aminobutyraldehyde dehydrogenase (EC 1.2.1.19) [Homo sapiens ALDH1A1, ALDH9A1, ALDH2; Mus musculus Aldh1a1, Aldh9a1, Aldh2; Escherichia coli K-12 patD, puuC; Arabidopsis thaliana ALDH10A8, ALDH10A9]; glycolaldehyde dehydrogenase (EC 1.2.1.21) [Escherichia coli K-12 aldA]; succinate-semialdehyde dehydrogenase (NAD+) (EC 1.2.1.24) [Homo sapiens ALDH2, ALDH5A1; Mus musculus Aldh2, Aldh5a1; Escherichia coli K-12 puuC; Arabidopsis thaliana ALDH5F1]; 2,5-dioxovalerate dehydrogenase (EC 1.2.1.26) [Bacillus subtilis subsp. subtilis str. 168 gucD]; aldehyde dehydrogenase (NAD+) (EC 1.2.1.3) [Homo sapiens ALDH1A1, ALDH1B1, ALDH3A2, ALDH3B2, ALDH7A1, ALDH9A1, ALDH2; Mus musculus Aldh1a1, Aldh1a7, Aldh1b1, Aldh3a2, Aldh3b2, Aldh3b3, Aldh7a1, Aldh9a1, Aldh2; Saccharomyces cerevisiae S288C ALD2, ALD3, HFD1; Arabidopsis thaliana ALDH22A1, ALDH2B4, ALDH2B7, ALDH2C4, ALDH3F1, ALDH3H1, ALDH3I1, ALDH7B4; Bacillus subtilis subsp. subtilis str. 168 ywdH, aldX, dhaS, aldY]; succinate-semialdehyde dehydrogenase (NADP+) (EC 1.2.1.79) [Escherichia coli K-12 gabD; Bacillus subtilis subsp. subtilis str. 168 gabD]; L-glutamate gamma-semialdehyde dehydrogenase (EC 1.2.1.88) [Homo sapiens ALDH4A1; Mus musculus Aldh4a1; Saccharomyces cerevisiae S288C PUT2; Escherichia coli K-12 putA; Arabidopsis thaliana ALDH12A1; Bacillus subtilis subsp. subtilis str. 168 putC, rocA]: succinate semialdehyde + NAD+ + H2O = succinate + NADH + H+
   note: NADP+ (ec 1.2.1.16, see R00714); natural substrates
   ids: KEGG R00713; MetaCyc RXN0-5293_WOP,SUCCINATE-SEMIALDEHYDE-DEHYDROGENASE-RXN; SABIO-RK 1085; BRENDA BR29388_WOP
- 2-oxoglutaramate amidase (EC 3.5.1.111) [Bacillus subtilis subsp. subtilis str. 168 mtnU]; omega-amidase (EC 3.5.1.3) [Homo sapiens NIT2; Mus musculus Nit2; Saccharomyces cerevisiae S288C NIT3; Escherichia coli K-12 yafV; Arabidopsis thaliana NLP3]; N-methyl-2-oxoglutaramate hydrolase (EC 3.5.1.36): 2-oxoglutaramate + H2O = 2-oxoglutarate + NH3
   note: natural substrates
   ids: KEGG R00269; MetaCyc RXN-13072; SABIO-RK 771; BRENDA BR50321
Gene names in square brackets are Swiss-Prot proteins with that EC number.